MIBiG BGC0000142: salinilactam

Organism: Salinispora tropica CNB-440 (NCBI taxon 369723)
Biosynthetic class: PKS
Locus: CP000667.1, positions 3103236-3185224
Annotation: completeness unknown, quality questionable.

Compounds
- salinilactam: C28H39NO5, 469.2828 Da; SMILES CC1C\C=C\C=C\C=C(/C)\C=C\C=C\C=C\[C@H](O)C[C@H](O)C(O)[C@H](O)C(C)\C=C\C=C\C(=O)N1; database ids npatlas:NPA014064

Genes, in cluster order
- Strop_2757 (ABP55199.1; 433 aa, + strand): histidine kinase, dimerisation and phosphoacceptor region. predicted role: regulatory
- Strop_2758 (ABP55200.1; 220 aa, + strand): response regulator receiver. predicted role: regulatory
- Strop_2759 (ABP55201.1; 854 aa, - strand): protein of unknown function DUF214
- Strop_2760 (ABP55202.1; 269 aa, - strand): ABC transporter related. predicted role: transport
- Strop_2761 (ABP55203.1; 943 aa, - strand): regulatory protein, LuxR. predicted role: regulatory
- Strop_2762 (ABP55204.1; 110 aa, + strand): hypothetical protein
- Strop_2763 (ABP55205.1; 258 aa, - strand): Thioesterase. predicted role: biosynthetic, additional; domain order Thioesterase
- Strop_2764 (ABP55206.1; 479 aa, - strand): Propionyl-CoA carboxylase. predicted role: biosynthetic, additional; EC 6.4.1.3
- Strop_2765 (ABP55207.1; 584 aa, - strand): major facilitator superfamily MFS_1. predicted role: transport
- Strop_2766 (ABP55208.1; 198 aa, + strand): regulatory protein, TetR. predicted role: regulatory
- Strop_2767 (ABP55209.1; 88 aa, - strand): hypothetical protein. predicted role: biosynthetic; domains Stand_Alone_Lasso_RRE
- Strop_2768 (ABP55210.1; 7210 aa, - strand): beta-ketoacyl synthase. predicted role: biosynthetic; domain order PKS_PP - PKS_KS(Modular-KS) - PKS_AT - PKS_DH - PKS_KR - PKS_PP - PKS_KS(Modular-KS) - PKS_AT - PKS_DH - PKS_KR - ACP - PKS_KS(Modular-KS) - PKS_AT - PKS_DH - PKS_KR - ACP - PKS_KS(Modular-KS) - PKS_AT - PKS_DH - PKS_KR - PKS_PP - PKS_Docking_Cterm
- Strop_2769 (ABP55211.1; 75 aa, - strand): hypothetical protein
- Strop_2770 (ABP55212.1; 395 aa, - strand): cytochrome P450. predicted role: biosynthetic, additional; domains p450
- Strop_2771 (ABP55213.1; 448 aa, + strand): L-lysine 2,3-aminomutase. EC 5.4.3.2
- Strop_2772 (ABP55214.1; 418 aa, + strand): aminotransferase. predicted role: biosynthetic, additional; domain order Aminotran_1_2; EC 2.6.1.-
- Strop_2773 (ABP55215.1; 315 aa, + strand): hypothetical protein. predicted role: biosynthetic, additional; domain order PKS_AT
- Strop_2774 (ABP55216.1; 514 aa, + strand): AMP-dependent synthetase and ligase. predicted role: biosynthetic, additional; domain order AMP-binding
- Strop_2775 (ABP55217.1; 545 aa, - strand): AMP-dependent synthetase and ligase. predicted role: biosynthetic, additional; domain order AMP-binding
- Strop_2776 (ABP55218.1; 82 aa, + strand): hypothetical protein. predicted role: biosynthetic, additional; domain order PP-binding
- Strop_2777 (ABP55219.1; 306 aa, - strand): proline-specific peptidase. predicted role: biosynthetic, additional; domains PF00561, Abhydrolase_6; EC 3.4.11.5
- Strop_2778 (ABP55220.1; 3711 aa, - strand): beta-ketoacyl synthase. predicted role: biosynthetic; domain order PKS_Docking_Nterm - PKS_KS(Modular-KS) - PKS_AT - PKS_DH - PKS_KR - PKS_PP - PKS_KS(Modular-KS) - PKS_AT - PKS_DH - PKS_KR - PKS_PP - Thioesterase
- Strop_2779 (ABP55221.1; 1584 aa, - strand): acyl transferase domain protein. predicted role: biosynthetic; domain order PKS_Docking_Nterm - PKS_KS(Modular-KS) - PKS_AT - PKS_KR - PKS_PP - PKS_Docking_Cterm
- Strop_2780 (ABP55222.1; 3033 aa, - strand): beta-ketoacyl synthase. predicted role: biosynthetic; domain order PKS_Docking_Nterm - PKS_KS(Modular-KS) - PKS_AT - PKS_KR - ACP - PKS_KS(Modular-KS) - PKS_AT - PKS_KR - ACP - PKS_Docking_Cterm
- Strop_2781 (ABP55223.1; 3463 aa, - strand): beta-ketoacyl synthase. predicted role: biosynthetic; domain order PKS_Docking_Nterm - PKS_KS(Modular-KS) - PKS_AT - PKS_DH - PKS_KR - PKS_PP - PKS_KS(Modular-KS) - PKS_AT - PKS_DH - PKS_KR - PKS_PP - PKS_Docking_Cterm

References: PMID 17563368